Subunit: PDE6D
Organism: Homo sapiens

Complexes listed under this subunit:
1. PDE6D, RHEB [PDB; PDB:3t5g]
2. PDE6D x2, PDE6C x2 [PDB; PDB:5e8f]
3. PDE6D, RPGR [PDB, hu.MAP2; PDB:4jhp]
4. PDE6D x2, KRAS x2 [PDB; PDB:5tar, PDB:7q9u, PDB:5tb5]
5. INPP5E-PDE6D-RPGR complex: PDE6D, RPGR, INPP5E [CORUM; PMID 27554114]
6. PDE6D x4 [PDB; PDB:5e80, PDB:7qf9, PDB:7q9s, PDB:3t5i, PDB:5f2u, PDB:7qjk]
7. smc5p-Smc6p complex: MAGEB17, MAGEB2, MAGEB3, PDE6D, MAGEA1, MAGEA2, MAGEA3, MAGEA4, MAGEA8, MAGEA9, MAGEA10, MAGEA11, MAGEA12, MAGEB1, SMC5, MAGEB6, MAGEE2, NSMCE1, MAGEB10, MAGEB18, NSMCE2, NSMCE3, SMC6, NDN, MAGEH1, MAGEF1, NSMCE4A, MAGEC2, MAGED1 [Compleat; PMID 15738391]